Organism: Arabidopsis thaliana
Source: AGRIS AtRegNet

Activated targets (32):
- CESA4 (AT5G44030), cellulose synthase A4: direct, Kim et al.
- IRX3 (AT5G17420), Cellulose synthase family protein: direct, Kim et al.
- IRX1 (AT4G18780), cellulose synthase family protein: direct, Kim et al.
- AT1G66810, Zinc finger C-x8-C-x5-C-x3-H type family protein: direct, Ko et al.
- CCoAOMT1 (AT4G34050), S-adenosyl-L-methionine-dependent methyltransferases superfamily protein: direct, Zhong et al. 2012, PMID 22197883
- MYB54 (AT1G73410), myb domain protein 54: direct, Nakano et al. 2010, PMID 22197883
- MYB63 (AT1G79180), myb domain protein 63: direct, Nakano et al. 2010, PMID 22197883
- MYB7 (AT2G16720), myb domain protein 7: direct, Zhong et al. 2012, PMID 22197883
- MYB43 (AT5G16600), myb domain protein 43: direct, McCarthy et al. 2009, PMID 19808805
- 4CL3 (AT1G65060), 4-coumarate:CoA ligase 3: direct, Zhong et al. 2012, PMID 22197883
- ATCAD4 (AT3G19450), GroES-like zinc-binding alcohol dehydrogenase family protein: direct, Zhong et al. 2012, PMID 22197883
- AT4G11310, Papain family cysteine protease: direct, Zhong et al. 2012, PMID 22197883
- IRX14-L (AT5G67230), Nucleotide-diphospho-sugar transferases superfamily protein: direct, Zhong et al. 2012, PMID 22197883
- MYB32 (AT4G34990), myb domain protein 32: direct, Zhong et al. 2012, PMID 22197883
- MYB6 (AT4G09460), myb domain protein 6: direct, Zhong et al. 2012, PMID 22197883
- PAL1 (AT2G37040), PHE ammonia lyase 1: direct, Zhong et al. 2012, PMID 22197883
- ROP1 (AT3G51300), RHO-related protein from plants 1: direct, Zhong et al. 2012, PMID 22197883
- ROP2 (AT1G20090), RHO-related protein from plants 2: direct, Zhong et al. 2012, PMID 22197883
- ARAC5 (AT1G75840), RAC-like GTP binding protein 5: direct, Zhong et al. 2012, PMID 22197883
- scpl29 (AT4G30810), serine carboxypeptidase-like 29: direct, Zhong et al. 2012, PMID 22197883
- scpl48 (AT3G45010), serine carboxypeptidase-like 48: direct, Zhong et al. 2012, PMID 22197883
- UXS3 (AT5G59290), UDP-glucuronic acid decarboxylase 3: direct, Zhong et al. 2012, PMID 22197883
- BEL10 (AT1G19700), BEL1-like homeodomain 10: direct, Zhong et al. 2012, PMID 22197883
- bZIP6 (AT2G22850), basic leucine-zipper 6: direct, Zhong et al. 2012, PMID 22197883
- TRY (AT5G53200), Homeodomain-like superfamily protein: direct, Zhong et al. 2012, PMID 22197883
- IAA28 (AT5G25890), indole-3-acetic acid inducible 28: direct, Zhong et al. 2012, PMID 22197883
- BLH6 (AT4G34610), BEL1-like homeodomain 6: direct, Zhong et al. 2012, PMID 22197883
- BLH3 (AT1G75410), BEL1-like homeodomain 3: direct, Zhong et al. 2012, PMID 22197883
- BLH2 (AT4G36870), BEL1-like homeodomain 2: direct, Zhong et al. 2012, PMID 22197883
- MYB58 (AT1G16490), myb domain protein 58: direct, Zhou et al. 2009, PMID 19122102
- KNAT7 (AT1G62990), homeobox knotted-like protein: direct, Kim et al. 2012, PMID 22271306
- AT2G28200, C2H2-type zinc finger family protein: direct, Zhong et al. 2012, PMID 22197883

Regulon: MYB46 regulon
Regulator gene: AT5G12870, myb domain protein 46
